Regulator: PPARA (peroxisome proliferator activated receptor alpha)
Organism: Homo sapiens
Source: CollecTRI2 (part 2 of 3)
Regulator class: DNA-binding transcription factor
Content: signed links from curated resources and from text mining of abstracts (ExTRI2); counts in brackets are statements of an increase or a decrease

Activated targets, continued:
- NKX6-1: ExTRI2, GEREDB (2 up, 0 down); PMID 19039651
- NMRK2: ExTRI2; PMID 29217642
- NNAT: ExTRI2; PMID 37400769
- NOS3: ExTRI2, GEREDB, NTNU Curated (11 up, 0 down); PMID 14751809, 16842672, 17105827, 15059810, 28315197, 24020817, 18346759, 21791144 and 3 more
- NOX5: ExTRI2; PMID 25602514
- NPC1: ExTRI2, GEREDB (5 up, 0 down); PMID 16162941, 22232299
- NPC2: ExTRI2; PMID 16162941
- NPHS1: ExTRI2, GEREDB, NTNU Curated (9 up, 1 down); PMID 16288986, 16687628, 20840470
- NPPA: ExTRI2 (6 up, 0 down); PMID 17951219, 20738325, 31817347, 35770043, 36982395, 11549245
- NPY: ExTRI2; PMID 20032461
- NR1D1: ExTRI2, NTNU Curated (3 up, 0 down); PMID 10076997, 24693278, 34722605
- NR1D2: ExTRI2; PMID 19639558
- NR1H3: ExTRI2, GEREDB (9 up, 0 down); PMID 12595494, 18498712, 18758514, 22129452, 11458177, 18486101, 34756920, 20138624 and 6 more
- NR1H4: ExTRI2 (2 up, 2 down); PMID 30352267, 15837165, 37591244
- NR1I2: ExTRI2, NTNU Curated (3 up, 0 down); PMID 16243957, 21933665
- NR1I3: ExTRI2, GEREDB (13 up, 1 down); PMID 20208394, 17962186, 18023279, 36835365, 19631232
- NR2F2: ExTRI2; PMID 25783893
- NR5A2: ExTRI2; PMID 30486372
- NTF3: ExTRI2; PMID 37626746
- OLR1: ExTRI2, GEREDB, NTNU Curated (9 up, 0 down); PMID 11795293, 15381115, 37556076, 31357780
- P2RY1 (purinergic receptor P2Y1): ExTRI2; PMID 30759486
- PAH: ExTRI2; PMID 33915296
- PANK1: TFactS, NTNU Curated, DoRothEA_A (2 up, 0 down); PMID 14523052
- PC (pyruvate carboxylase): ExTRI2 (3 up, 0 down); PMID 15917242, 11319727, 18469201
- PCK1: ExTRI2, NTNU Curated, DoRothEA_A (7 up, 1 down); PMID 11728630, 17276352, 37482320, 16713227, 35321351, 28684700, 28708429, 15564327 and 2 more
- PCNA: ExTRI2 (4 up, 0 down); PMID 30448405, 29134746, 37193756
- PCSK5: ExTRI2, GEREDB (2 up, 0 down); PMID 18245819
- PDCD4: ExTRI2; PMID 35159062
- PDE1C: ExTRI2 (2 up, 0 down); PMID 30469494
- PDK2: ExTRI2, NTNU Curated (2 up, 0 down); PMID 17669420, 12435272, 11549245
- PDK4: ExTRI2, TRRUST, GEREDB, NTNU Curated (45 up, 3 down); PMID 15955060, 15292029, 11554740, 20638986, 17669420, 21625432, 16623704, 17202796 and 46 more
- PDX1: ExTRI2, GEREDB, NTNU Curated (6 up, 0 down); PMID 20644547, 17991720, 19039651, 18718916, 25044225
- PEX11A: ExTRI2, GEREDB, NTNU Curated (8 up, 0 down); PMID 16534556, 16567422, 14729975, 17347534, 36533672
- PIK3CA: ExTRI2; PMID 34380243
- PIK3CG (phosphatidylinositol-4,5-bisphosphate 3-kinase catalytic subunit gamma): ExTRI2; PMID 26623927
- PLA2G1B: ExTRI2 (4 up, 1 down); PMID 18704104, 14594999, 22172151, 35526488, 29127234
- PLA2G2A: ExTRI2, NTNU Curated (3 up, 1 down); PMID 12782627, 11856764, 20670373
- PLA2G4A: ExTRI2 (2 up, 1 down); PMID 11352978, 20670373, 11897617
- PLA2G7: ExTRI2; PMID 25510248
- PLIN1: ExTRI2, NTNU Curated (6 up, 1 down); PMID 14726448, 19324970, 14729975, 16567422, 21701568, 36193053, 36874004, 37395319 and 3 more
- PLIN2: ExTRI2, TRRUST, SIGNOR, GEREDB, NTNU Curated (17 up, 3 down); PMID 17150915, 20030713, 16282640, 20950277, 20846954, 19710929, 27697477, 21843636 and 13 more
- PLIN5: ExTRI2, GEREDB, NTNU Curated (12 up, 0 down); PMID 17234449, 23606724, 31274012, 25829453, 16571721, 17130488, 26770990, 31384284 and 1 more
- PLTP: ExTRI2 (2 up, 0 down); PMID 22903535, 11342537, 24866800, 19960455
- PM20D1: ExTRI2; PMID 6550764
- PNPLA2 (patatin like domain 2, triacylglycerol lipase): ExTRI2 (13 up, 1 down); PMID 27485820, 17245390, 28831172, 35395550, 24292381, 18288265, 22687626, 36728683 and 5 more
- PODN: ExTRI2 (3 up, 0 down); PMID 12890579
- PON1: ExTRI2; PMID 22315585
- POU2F2: ExTRI2 (4 up, 0 down); PMID 31963528
- POU5F1: ExTRI2; PMID 30486372
- PPARA: HTRI, NTNU Curated; PMID 11981036, 15131257
- PPARG: ExTRI2, GEREDB (14 up, 8 down); PMID 16226723, 18769491, 12941763, 20706641, 17261671, 11254743, 19067734, 16106047 and 28 more
- PPARGC1A: ExTRI2, NTNU Curated (27 up, 5 down); PMID 17275789, 22033933, 34821687, 23990359, 38141556, 31393858, 21609322, 24147098 and 20 more
- PPOX: ExTRI2, GEREDB (2 up, 0 down); PMID 19289130
- PRDM16: ExTRI2, NTNU Curated (6 up, 0 down); PMID 22033933, 20471959, 32416448, 29351550, 25644347, 35385199
- PRDX1: ExTRI2; PMID 33030290
- PRKAA1: ExTRI2, GEREDB (5 up, 0 down); PMID 19814866, 24709376, 33772142
- PRL: ExTRI2, GEREDB, NTNU Curated (16 up, 2 down); PMID 9756906, 29175453, 18757529, 15833929, 20011657
- PRODH: ExTRI2 (2 up, 0 down); PMID 16303758
- PTEN: ExTRI2 (2 up, 0 down); PMID 22205725, 23168911, 35159062
- PTPA: ExTRI2; PMID 17691108
- PXMP4: ExTRI2; PMID 19710929, 35169201
- RAB4A: ExTRI2 (2 up, 0 down); PMID 20728450
- RARA: ExTRI2; PMID 12606456
- RARRES2: ExTRI2; PMID 20663411
- RBP2: ExTRI2, TFactS, GEREDB, NTNU Curated (9 up, 0 down); PMID 9496708, 11915042, 18797151, 10231366, 16351764, 11370670, 16020918, 11242473 and 3 more
- RBP4: ExTRI2, NTNU Curated (10 up, 0 down); PMID 22253419, 31927097, 23144467
- RBP7: ExTRI2; PMID 11551940
- REN: ExTRI2, GEREDB, NTNU Curated (2 up, 1 down); PMID 20647690, 20613959, 17785633, 37213709, 25658458, 17909121, 19133407
- RETSAT: ExTRI2, NTNU Curated (3 up, 0 down); PMID 21568859, 18289917, 27973445
- REXO1: ExTRI2; PMID 30486372
- RHOF: ExTRI2; PMID 26449539
- RIPK2: ExTRI2; PMID 19693652
- RXRA (retinoid X receptor alpha): ExTRI2 (3 up, 1 down); PMID 12753917, 12897377, 12730331
- S100A7 (S100 calcium binding protein A7): ExTRI2; PMID 32507539
- S1PR1: ExTRI2, NTNU Curated (3 up, 0 down); PMID 23906789
- SAT1: ExTRI2, NTNU Curated (2 up, 0 down); PMID 14506281, 12653645
- SCAP (SREBF chaperone): ExTRI2; PMID 20691165
- SCARB1: ExTRI2, GEREDB, NTNU Curated (17 up, 4 down); PMID 16584836, 10821819, 12511553, 16530456, 12763030, 18981156, 26577021, 29859525 and 4 more
- SCD: ExTRI2 (3 up, 0 down); PMID 19787047, 34099540, 35957896, 27341271, 38042310
- SCP2 (sterol carrier protein 2): GEREDB, NTNU Curated (3 up, 0 down); PMID 12890579
- SEC14L4 (SEC14 like lipid binding 4): ExTRI2; PMID 17077281
- SERPINE1: ExTRI2, TRRUST, GEREDB, NTNU Curated, DoRothEA_A (25 up, 6 down); PMID 15631825, 12667383, 20400680, 9869165, 20969520, 20854792, 17179821, 19492148 and 11 more
- SERPINF1: ExTRI2; PMID 18497086
- SF3B2: ExTRI2; PMID 33712605
- SHBG: ExTRI2; PMID 19179433, 34335746
- SIRT1: ExTRI2 (16 up, 1 down); PMID 26238659, 20148352, 24496310, 37083418, 37948460, 23603572, 26226216, 33439102 and 9 more
- SIRT3: ExTRI2 (2 up, 1 down); PMID 32742361, 34287090, 26177907
- SIRT5: ExTRI2; PMID 24687991
- SLC10A2: ExTRI2, NTNU Curated (2 up, 0 down); PMID 12055195, 28973556, 17171805
- SLC15A1: ExTRI2, GEREDB (11 up, 0 down); PMID 16751172, 18583459, 17978498, 25016014
- SLC16A1: ExTRI2, GEREDB, NTNU Curated (6 up, 0 down); PMID 18375207, 20306479, 25320343
- SLC16A7 (solute carrier family 16 member 7): ExTRI2, GEREDB (2 up, 0 down); PMID 19531609
- SLC17A5: ExTRI2; PMID 36870486, 16847426
- SLC22A1: ExTRI2, GEREDB (3 up, 0 down); PMID 15458920, 25039279, 22677017
- SLC22A2: ExTRI2 (4 up, 1 down); PMID 19819229, 33049997, 21540583, 22285688, 17644405, 24567546
- SLC22A3: GEREDB; PMID 18296741
- SLC22A4: ExTRI2 (3 up, 0 down); PMID 25422143, 18296741
- SLC22A5 (solute carrier family 22 member 5): ExTRI2, TFactS, GEREDB, NTNU Curated (19 up, 5 down); PMID 18309235, 18520060, 19819229, 18296741, 18620058, 20558736, 22285688, 25299939 and 12 more
- SLC25A20: ExTRI2, TRRUST, SIGNOR, GEREDB, NTNU Curated (9 up, 0 down); PMID 19748481, 19577614, 36533672, 23497718
- SLC27A1: ExTRI2, GEREDB, NTNU Curated (8 up, 5 down); PMID 9642225, 9933587, 12118000, 30674874, 19526847, 33486652, 38150050, 37556076 and 6 more
- SLC27A2: ExTRI2 (3 up, 0 down); PMID 17150915, 12791698, 15670663, 36830344, 27997977
- SLC27A4: ExTRI2; PMID 26449539, 27997977
- SLC27A5: ExTRI2 (2 up, 1 down); PMID 32141703, 24628888, 24299557, 33777129, 27997977
- SLC2A2: ExTRI2, GEREDB (4 up, 0 down); PMID 9751766, 21514307, 19039651, 15886523
- SLC2A4: ExTRI2, GEREDB, NTNU Curated (8 up, 4 down); PMID 15665064, 18037994, 22100307, 27268080, 16054054, 30954346, 18162196, 28559971 and 7 more
- SLC2A9: ExTRI2 (2 up, 0 down); PMID 27807007
- SLC35A2: ExTRI2; PMID 19144771
- SLC47A1: ExTRI2 (6 up, 2 down); PMID 36575162, 31963528, 33049997, 36773492
- SLC51B: ExTRI2; PMID 28973556
- SLC9A1: ExTRI2, TRRUST (5 up, 0 down); PMID 19958503, 29920359, 26623927
- SOCS1: ExTRI2; PMID 31063584
- SOD1: ExTRI2 (6 up, 3 down); PMID 22435679, 19857485, 22691880, 22984687, 19528198, 20460829, 28290603
- SOD2: ExTRI2, TRRUST (3 up, 0 down); PMID 19958503, 22691880, 23542920, 30217996
- SORT1: ExTRI2; PMID 24986865
- SOX2: ExTRI2; PMID 30565681, 25852474
- SPHK1: ExTRI2, NTNU Curated (2 up, 0 down); PMID 23766515
- SRC: ExTRI2; PMID 27816970
- ST3GAL5: ExTRI2; PMID 19805517
- STAR: ExTRI2 (2 up, 0 down); PMID 23358192, 29112762, 31809938
- SULT2A1: ExTRI2, TRRUST (2 up, 0 down); PMID 20110263, 15635043, 28442498, 22424975
- SYP: ExTRI2; PMID 28385499
- TBL1X: ExTRI2; PMID 28429344
- TFAP2A: ExTRI2 (2 up, 0 down); PMID 16890192, 7557387, 15764598
- TFEB: ExTRI2 (6 up, 0 down); PMID 33661763, 29967008, 25750174, 31424405, 36697260, 34699252, 30578827
- THBD: ExTRI2; PMID 32616724, 17869327
- TIPE2: ExTRI2 (2 up, 0 down); PMID 37717724
- TLR2: ExTRI2, GEREDB (2 up, 0 down); PMID 20022932
- TMEM26: ExTRI2; PMID 29351550
- TNC: ExTRI2; PMID 24657893
- TNFAIP3: ExTRI2; PMID 35198762
- TNIP1: ExTRI2, NTNU Curated; PMID 22001530
- TPP1: ExTRI2 (5 up, 0 down); PMID 30928643, 22989886
- TRAF6: ExTRI2; PMID 25828101, 33996254
- TRIB3: ExTRI2, GEREDB, NTNU Curated (11 up, 1 down); PMID 20461355, 16949670, 15107844, 21435438, 19291425, 32929351, 19748123, 23353867
- TSKU: ExTRI2 (2 up, 0 down); PMID 26449539, 19710929
- TTPA: ExTRI2; PMID 23079030
- TXN: ExTRI2, GEREDB, NTNU Curated (5 up, 1 down); PMID 18848838, 16492688, 32877213
- UBC: ExTRI2; PMID 29693103
- UCP1 (uncoupling protein 1): ExTRI2, TRRUST, GEREDB, NTNU Curated, DoRothEA_A (31 up, 4 down); PMID 11875072, 10873645, 11050084, 10529360, 24155240, 32404366, 37456852, 17389766 and 27 more
- UCP2: ExTRI2, GEREDB (49 up, 1 down); PMID 9832429, 10698964, 15356383, 16782780, 11782473, 11259402, 11701434, 20010438 and 29 more
- UCP3: ExTRI2, NTNU Curated (27 up, 2 down); PMID 10329378, 12843208, 16857752, 17204145, 11259402, 16985257, 17478558, 15292030 and 24 more
- UGT1A1: ExTRI2 (4 up, 0 down); PMID 33628187, 17151188, 22476862, 17967931, 20070244
- UGT1A6: ExTRI2; PMID 25587127, 17151188
- UGT1A9: ExTRI2, TRRUST, GEREDB (3 up, 0 down); PMID 12582161
- UGT2B4 (UDP glucuronosyltransferase family 2 member B4): ExTRI2 (2 up, 0 down); PMID 12810707
- UHRF1: ExTRI2; PMID 35479397
- UROD: ExTRI2, GEREDB (2 up, 0 down); PMID 19289130
- UROS: ExTRI2, GEREDB (2 up, 0 down); PMID 19289130
- VEGFA: ExTRI2, GEREDB, NTNU Curated (15 up, 5 down); PMID 18617751, 11980898, 18670614, 23043158, 26814431, 25697344, 20221637, 16343055 and 8 more
- VLDLR: ExTRI2, NTNU Curated (5 up, 0 down); PMID 19706614, 24899625, 26449539
- VNN1: ExTRI2 (5 up, 1 down); PMID 27281478, 24751833, 29879903, 29883717, 24140347, 23270378, 25141153, 25110001 and 3 more
- VSIG10L: ExTRI2; PMID 26449539
- YAP1: ExTRI2 (2 up, 0 down); PMID 34387904, 26565914, 33712605
- YWHAB: ExTRI2; PMID 16645156
- YWHAE: ExTRI2 (2 up, 0 down); PMID 20862376, 17303761
- YWHAQ: ExTRI2; PMID 25910681

Repressed targets (302):
- A2M: ExTRI2 (0 up, 3 down); PMID 19497347, 33272734
- AADAC: ExTRI2 (2 up, 1 down); PMID 35314168
- ABCC1: ExTRI2, GEREDB (0 up, 2 down); PMID 17978498, 18757529, 15833929
- ABCD3: ExTRI2 (1 up, 1 down); PMID 32961782, 11418601, 17978498
- ACAN: ExTRI2 (1 up, 2 down); PMID 17140817, 30729704
- ACAT1: ExTRI2 (1 up, 2 down); PMID 12574149, 35367536, 19725980
- ACMSD: ExTRI2, GEREDB, NTNU Curated (2 up, 4 down); PMID 12944176, 18320257, 16807375, 23832361
- ACSM2A: ExTRI2; PMID 35367536
- ACSM3: ExTRI2 (1 up, 1 down); PMID 30905023, 35367536
- ACTA2: ExTRI2; PMID 25501545
- ADAM17 (ADAM metallopeptidase domain 17): ExTRI2 (0 up, 2 down); PMID 30105051
- ADIPOR1: ExTRI2 (1 up, 1 down); PMID 35919356, 16740970, 14715259, 20103776
- AGT: ExTRI2, GEREDB, NTNU Curated (2 up, 1 down); PMID 15067378, 20613959, 25658458
- AHSG: ExTRI2; PMID 28781590
- AKR1D1: ExTRI2; PMID 29024782
- ALB: ExTRI2 (0 up, 2 down); PMID 15177567, 12089364
- ALDH2: ExTRI2, NTNU Curated; PMID 11505017, 26168851
- ANGPTL3: ExTRI2; PMID 19067122, 34499887
- ANXA1: ExTRI2 (1 up, 1 down); PMID 36867680, 17407572
- ANXA5: ExTRI2; PMID 22234359
- ANXA6: ExTRI2; PMID 19322030
- AOX1: ExTRI2; PMID 17022944
- APOB: ExTRI2, TRRUST, GEREDB, DoRothEA_A (8 up, 9 down); PMID 11925428, 16542871, 11714852, 24735884, 19067122, 20005515, 18988892, 22843443 and 5 more
- APOBR: ExTRI2, TRRUST, DoRothEA_A (0 up, 4 down); PMID 12700342, 22190030
- APOC3: ExTRI2, TRRUST, NTNU Curated, DoRothEA_A (2 up, 20 down); PMID 10494028, 11007963, 9226459, 9209702, 16985262, 10774955, 29621036, 29200746 and 18 more
- APOE: ExTRI2; PMID 23372804, 33272734, 15339912
- APOF: ExTRI2 (0 up, 5 down); PMID 32520778, 31812787
- APP (amyloid beta precursor protein): ExTRI2, GEREDB; PMID 10569800, 12938026, 26092426, 26080426, 32170673
- AQP9: ExTRI2 (1 up, 4 down); PMID 25477377
- ARG1: ExTRI2 (1 up, 1 down); PMID 37111378, 31440258, 35464270, 23804447
- ATF2: ExTRI2; PMID 27882945
- ATG3 (autophagy related 3): ExTRI2 (0 up, 2 down); PMID 35224041, 28422956
- ATG5: ExTRI2 (0 up, 2 down); PMID 35224041, 28422956
- ATG7: ExTRI2 (0 up, 2 down); PMID 35224041, 28422956
- AXL: ExTRI2; PMID 25734487
- BACE1: ExTRI2; PMID 23663737, 26092426
- BCL2: ExTRI2 (4 up, 4 down); PMID 18440986, 23889688, 26556865, 17389773, 18848838, 27738712, 20840470, 29795285 and 1 more
- BCL2L1: ExTRI2; PMID 29795285
- BCO1: ExTRI2, NTNU Curated (0 up, 3 down); PMID 16504037, 24071514, 28732066
- BDH2: ExTRI2; PMID 35367536
- BECN1: ExTRI2 (3 up, 2 down); PMID 28586153, 35224041, 28422956, 37689723
- BHMT: ExTRI2; PMID 23472083
- BSG: ExTRI2, GEREDB (1 up, 3 down); PMID 16860414, 20306479
- CASP3: ExTRI2, GEREDB (0 up, 3 down); PMID 18848838, 17579352, 17671096
- CAV1: ExTRI2, GEREDB, NTNU Curated (2 up, 1 down); PMID 20146263, 15314095
- CCL17: ExTRI2; PMID 27761952
- CCL2: ExTRI2, GEREDB (7 up, 15 down); PMID 11751881, 15891579, 10988245, 19132243, 19039651, 16600694, 22966226, 18208815 and 13 more
- CCL5: ExTRI2, GEREDB (2 up, 2 down); PMID 19039651, 26944934, 11932328, 27761952
- CCL8: ExTRI2; PMID 26449539
- CCN2: ExTRI2 (1 up, 3 down); PMID 34387904, 21946149, 19429239, 30639234
- CCNB1: ExTRI2, GEREDB (0 up, 3 down); PMID 19748123, 19176532
- CCNB2 (cyclin B2): ExTRI2; PMID 18403868
- CCND1: ExTRI2, NTNU Curated, DoRothEA_A (4 up, 6 down); PMID 16917105, 11481610, 30448405, 25327562, 12198646, 27499259, 29134746
- CCND2: ExTRI2; PMID 12649303
- CCND3: ExTRI2; PMID 26493292
- CD14: ExTRI2 (0 up, 2 down); PMID 19039651, 25501545
- CD40: ExTRI2 (1 up, 3 down); PMID 23603572, 14499877, 24022598
- CDH1: ExTRI2 (2 up, 2 down); PMID 35479397, 26206264, 23978332
- CDKN1A: ExTRI2, NTNU Curated (0 up, 2 down); PMID 20466759, 19587222, 31154022, 11481610, 37305395
- CDKN1B: ExTRI2 (1 up, 1 down); PMID 19587222, 27613402, 11481610, 31154022
- CDKN2A: ExTRI2, NTNU Curated (3 up, 2 down); PMID 16239970, 33959155, 18818403, 31278094
- CDKN2B: ExTRI2; PMID 25327562
- CEBPB: ExTRI2; PMID 27618583, 12393563
- CGB5: ExTRI2; PMID 15194003
- COX5B: ExTRI2; PMID 26869356
- CPB2: ExTRI2 (1 up, 3 down); PMID 22535242, 30341732
- CRBN: ExTRI2 (0 up, 2 down); PMID 35872263, 36358696
- CRMP1: ExTRI2; PMID 37328648
- CSF3: ExTRI2; PMID 15293600
- CSN2 (casein beta): ExTRI2, GEREDB (0 up, 2 down); PMID 12869640
- CTNNB1: ExTRI2 (2 up, 3 down); PMID 23978332, 26493292, 34287090, 27543085
- CTSB: ExTRI2, NTNU Curated; PMID 23096928
- CX3CL1: ExTRI2, GEREDB (1 up, 2 down); PMID 19132243, 26449539
- CXCL10: ExTRI2 (0 up, 2 down); PMID 28774777, 21565188, 31059842, 22378921
- CXCL11: ExTRI2 (1 up, 7 down); PMID 22101320, 20810571, 31402171
- CXCL12: ExTRI2 (0 up, 2 down); PMID 24845641
- CXCL2: ExTRI2; PMID 25881202
- CXCL3: ExTRI2 (1 up, 2 down); PMID 25501545, 16091136, 36825199
- CXCL6: ExTRI2; PMID 26449539
- CXCL8: ExTRI2, GEREDB (4 up, 4 down); PMID 16220077, 15120605, 10988245, 31059842, 24309288, 11374025, 11886504
- CXCL9: ExTRI2 (1 up, 7 down); PMID 20810571, 31612195, 22101320, 31304517, 31402171
- CYBA: ExTRI2, GEREDB (1 up, 3 down); PMID 11172467, 10946846
- CYC1: ExTRI2; PMID 26869356
- CYP19A1: ExTRI2 (0 up, 6 down); PMID 12706301, 20920559, 12573895, 12576508
- CYP21A2: ExTRI2 (1 up, 2 down); PMID 15313227, 28374976, 10454501, 19751795
- CYP27A1: ExTRI2, GEREDB, NTNU Curated (1 up, 5 down); PMID 17156732, 11701475, 15340076, 29175453, 15533057, 36903329, 25678132, 32381429
- CYP27B1: ExTRI2, GEREDB (0 up, 2 down); PMID 19320717
- CYP2C18 (cytochrome P450 family 2 subfamily C member 18): ExTRI2 (0 up, 2 down); PMID 12815167, 15788368
- CYP2C9: ExTRI2, TRRUST, GEREDB, NTNU Curated (1 up, 2 down); PMID 20178979, 17405874, 18216275
- CYP2D6: ExTRI2 (1 up, 2 down); PMID 28403802, 12965124, 29555426
- CYP4F12: GEREDB; PMID 18262487
- CYP4F2: ExTRI2, NTNU Curated (2 up, 3 down); PMID 10860554, 18262487
- CYP4X1 (cytochrome P450 family 4 subfamily X member 1): ExTRI2, GEREDB (1 up, 1 down); PMID 15797250
- CYP7A1: ExTRI2, TFactS, NTNU Curated, DoRothEA_A (13 up, 23 down); PMID 10777541, 11042130, 14960721, 10744771, 17660447, 32926925, 23417480, 11701475 and 15 more
- CYP7B1 (cytochrome P450 family 7 subfamily B member 1): ExTRI2, NTNU Curated (0 up, 4 down); PMID 19729835, 29175453, 21029595
- DDIT3: ExTRI2, NTNU Curated (2 up, 3 down); PMID 11948400, 28600667, 27482818, 32791799
- DNMT1: ExTRI2 (0 up, 3 down); PMID 31154022, 34439147, 33959155, 36551797, 21057085
- DNMT3A: ExTRI2; PMID 21057085
- DNMT3B: ExTRI2; PMID 21057085
- DPT: ExTRI2; PMID 28679947
- E2F1: ExTRI2; PMID 27835866
- E2F2: ExTRI2; PMID 29862267
- EDN1: ExTRI2, GEREDB, NTNU Curated (4 up, 18 down); PMID 12524223, 12193105, 11007963, 17105827, 10473669, 25389292, 19534718, 23329136 and 8 more
- EGLN2: ExTRI2 (1 up, 1 down); PMID 29500923
- EGR1: ExTRI2 (3 up, 1 down); PMID 20008548, 15716483
- ENDOG: ExTRI2 (2 up, 2 down); PMID 15280156
- EPAS1: ExTRI2; PMID 24204598
- ESR1: ExTRI2 (1 up, 2 down); PMID 24811840, 19755663, 35227068
- F2R: ExTRI2; PMID 7629123
- F3 (coagulation factor III, tissue factor): ExTRI2, GEREDB, NTNU Curated (2 up, 8 down); PMID 11208678, 11208679, 17141290, 17204199, 30341732
- FABP2: ExTRI2 (2 up, 2 down); PMID 18974273, 35131436, 25847235, 20454521, 17447159
- FAS: ExTRI2; PMID 9361824, 31602208
- FASN (fatty acid synthase): ExTRI2 (3 up, 6 down); PMID 23831548, 21835806, 33378712, 9341113, 15878692, 37759171, 11254743, 9250610 and 7 more
- FGB: ExTRI2 (0 up, 8 down); PMID 10216095, 11418615, 29498526, 9730905
- FGF23: ExTRI2 (0 up, 2 down); PMID 32189072
- FGG: ExTRI2; PMID 29498526
- FLG: ExTRI2 (2 up, 2 down); PMID 37975541, 10951268, 19236478
- FLT4: ExTRI2 (0 up, 2 down); PMID 32092288
- FNDC5: ExTRI2 (1 up, 1 down); PMID 26693220
- FOS: ExTRI2, GEREDB (0 up, 4 down); PMID 17360982, 18754816, 21873987, 17575397, 22318764
